EC 6.3.2.2: glutamate-cysteine ligase (BRENDA) (part 2 of 12)
Reaction: ATP + L-glutamate + L-cysteine = ADP + phosphate + gamma-L-glutamyl-L-cysteine
KM in Homo sapiens: 0.1 mM for L-Cys (wild-type, catalytic subunit, pH 8.0, 37°C) [Willis 2011]; 0.12 mM for L-Cys (mutant R127C, CGL holoenzyme, pH 8.0, 37°C) [Willis 2011]; 0.16 mM for L-Cys (mutant H370L, CGL holoenzyme, pH 8.0, 37°C) [Willis 2011]; 0.17 mM for L-Cys (mutant P138L, CGL holoenzyme, pH 8.0, 37°C) [Willis 2011]; 0.17 mM for L-Cys (mutant P414L, catalytic subunit, pH 8.0, 37°C) [Willis 2011]; 0.26 mM for ATP (mutant H370L, CGL holoenzyme, pH 8.0, 37°C) [Willis 2011]; 0.3 mM for ATP (mutant P138L, CGL holoenzyme, pH 8.0, 37°C) [Willis 2011]; 0.44 mM for L-Glu (mutant H370L, CGL holoenzyme, pH 8.0, 37°C) [Willis 2011]; 0.44 mM for ATP (wild-type, CGL holoenzyme, pH 8.0, 37°C) [Willis 2011]; 0.46 mM for L-Glu (wild-type, CGL holoenzyme, pH 8.0, 37°C) [Willis 2011]; 0.5 mM for ATP (mutant R127C, CGL holoenzyme, pH 8.0, 37°C) [Willis 2011]; 0.65 mM for L-Glu (mutant P138L, CGL holoenzyme, pH 8.0, 37°C) [Willis 2011]; 0.68 mM for L-Glu (mutant P138L, catalytic subunit, pH 8.0, 37°C) [Willis 2011]; 0.77 mM for L-Glu (mutant P414L, catalytic subunit, pH 8.0, 37°C) [Willis 2011]; 0.82 mM for ATP (mutant P414L, catalytic subunit, pH 8.0, 37°C) [Willis 2011]; 1.14 mM for L-Glu (wild-type, catalytic subunit, pH 8.0, 37°C) [Willis 2011]; 1.38 mM for L-Glu (mutant R127C, catalytic subunit, pH 8.0, 37°C) [Willis 2011]; 1.38 mM for L-Glu (mutant R127C, CGL holoenzyme, pH 8.0, 37°C) [Willis 2011]; 2.68 mM for ATP (wild-type, catalytic subunit, pH 8.0, 37°C) [Willis 2011]; 3.57 mM for ATP (mutant P138L, catalytic subunit, pH 8.0, 37°C) [Willis 2011]; 4.47 mM for ATP (mutant R127C, catalytic subunit, pH 8.0, 37°C) [Willis 2011]
Specific activity in Homo sapiens: 28.75 µmol/min/mg [Sriram 1993]; 0.001 µmol/min/mg (native COS cells) [Griffith 1999]; 0.014 µmol/min/mg (transformed COS cells expressing both the recombinant subunits at equal amounts) [Griffith 1999]; 0.038 µmol/min/mg (transformed COS cells expressing the recombinant catalytic subunit) [Griffith 1999]; 25 µmol/min/mg (purified recombinant enzyme) [Griffith 1999]; the activity of both the recombinant holoenzyme and catalytic subunit increased by 40% after removal of the His-tag [Tu 1998a]; 1.15 µmol/min/mg (recombinant catalytic subunit) [Tu 1998a]; 6.17 µmol/min/mg (recombinant holoenzyme) [Tu 1998a]; 0.12 µmol/min/mg (purified recombinant mutant C249G catalytic subunit and mutant C295G catalytic subunit) [Tu 1998b]; 0.17 µmol/min/mg (purified recombinant mutant C52G catalytic subunit and mutant C248G catalytic subunit) [Tu 1998b]; 0.38 µmol/min/mg (purified recombinant mutant C605G catalytic subunit) [Tu 1998b]; 0.48 µmol/min/mg (purified recombinant mutant C501G catalytic subunit) [Tu 1998b]; 0.63 µmol/min/mg (purified recombinant mutant C491G catalytic subunit) [Tu 1998b]; 0.92 µmol/min/mg (purified recombinant mutant C553G catalytic subunit) [Tu 1998b]; 1.15 µmol/min/mg (purified recombinant wild-type catalytic subunit) [Tu 1998b]; 1.83 µmol/min/mg (purified recombinant mutant C553G holoenzyme) [Tu 1998b]; 4.67 µmol/min/mg (purified recombinant mutant C249G holoenzyme) [Tu 1998b]; 5.17 µmol/min/mg (purified recombinant mutant C605G holoenzyme) [Tu 1998b]; 5.33 µmol/min/mg (purified recombinant mutant C295G holoenzyme) [Tu 1998b]; 5.67 µmol/min/mg (purified recombinant mutant C248G holoenzyme) [Tu 1998b]; 6.17 µmol/min/mg (purified recombinant wild-type holoenzyme) [Tu 1998b]; 6.67 µmol/min/mg (purified recombinant mutant C52G holoenzyme) [Tu 1998b]; 7 µmol/min/mg (purified recombinant mutants C491G holoenzyme and C501G holoenzyme) [Tu 1998b]; GSH and GSSG levels in cells after treatment with pyrrolidine dithiocarbamate [Wild 1999]; 0.44 µmol/min/mg (purified mutant R127C enzyme, substrates L-glutamate and L-alpha-aminobutyrate) [Hamilton 2003]; 8.86 µmol/min/mg (purified wild-type enzyme, substrates L-glutamate and L-alpha-aminobutyrate) [Hamilton 2003]; 25 µmol/min/mg (above, purified recombinant holoenzyme) [Misra 1998]; kinetic measurement, based on an HPLCESI-MS technique: L-2-aminobutyrate is used instead of cysteine as triggering substrate with saturating concentrations of glutamate and ATP, and the gamma-glutamylaminobutyrate formed is measured at m /z = 233 at regular time intervals. The reaction rate is maximum because ATP is held constant by enzymatic recycling of ADP by pyruvate kinase and phosphoenolpyruvate [Chik 2005]
Specific activity in Homo sapiens: correlation between enzyme activity and genotype in black and white individuals, overview [Nichenametla 2008]
Function in Homo sapiens: physiological function (model to explain adenosine triphosphate depletion during cystinosis. In the absence of cysteine, enzyme gamma-glutamyl cysteine synthetase forms 5-oxoproline, and the 5-oxoproline is converted into glutamate by the ATP-dependant enzyme, 5-oxoprolinase. Thus, in cysteine-limiting conditions, glutamate is cycled back into glutamate via 5-oxoproline at the cost of two ATP molecules without production of glutathione and this is the cause of the decreased levels of glutathione synthesis, as well as the ATP depletion observed in these cells. The model is also compatible with the differences seen in the human patients and the mouse model of cystinosis, where renal failure is not observed) [Kumar 2010]; physiological function (the high resistance of MYCN-amplified neuroblastoma cells against oxidative damage can be accounted for by their greater expression of both the mRNA and protein of the catalytic subunit of glutamate-cysteine ligase, the rate-limiting step in GSH biosynthesis. MYCN directly binds to an E-box containing GCL catalytic subunit promoter and over-expression of MYCN in MYCN-non-amplified cells stimulates GCL catalytic subunit expression and provides resistance to oxidative damage. Knock-down of MYCN in MYCN-amplified cells decreases GCL catalytic subunit expression and sensitizes them to oxidative damage. GCL catalytic subunit knock-down enhances the vulnerability of MYCN-amplified cells to oxidative damage) [de Tudela 2010]; physiological function (transfection of COV-434 granulosa tumour cell with vectors designed for the constitutive expression of Gcl catalytic subunit, Gcl modifier subunit, or both Gcl catalytic subunit and Gcl modifier subunit. GCL protein and enzymatic activity and total GSH levels are significantly increased in the GCL subunit-transfected cells. GCL-transfected cells are resistant to cell killing by treatment with hydrogen peroxide compared to control cells. In all the GCL subunit-transfected cell lines cell viability declines less than in control 1-8 h after 0.5 mM hydrogen peroxide treatment. In cells irradiated with 0, 1 or 5 Gy of g-rays, there is a dose-dependent increase in reactive oxygen species within 30 min in all cell lines, this effect is significantly attenuated in Gcl-transfected cells. Apoptosis is significantly decreased in irradiated Gclc-transfected cells compared to irradiated control cells) [Cortes-Wanstreet 2009]; physiological function (expression of both glutamate-cysteine ligase catalytic and modifier subunit is mediated by the GCN2/ATF4 stress response pathway. Regulation of modifier subunit GCLM expression may be mediated by changes in the abundance of mRNA stabilizing or destabilizing proteins. Upregulation of GCLM levels in response to low cysteine levels may serve to protect the cell in the face of a future stress requiring GSH as an antioxidant or conjugating/detoxifying agent) [Sikalidis 2014]
Function in Homo sapiens: malfunction (GSH can be depleted through the specific downregulation of the GCL levels by hammerhead ribozyme) [Li 2014]; physiological function (GSH is synthesized de novo in a two-step process catalyzed by glutamate cysteine ligase (GCL, EC 6.3.2.2), and glutathione synthetase (GS, EC 6.3.2.3). GCL catalyzes the first and rate-limiting step, in which glutamate is ligated with cysteine to form gamma-glutamylcysteine (gamma-GC), which is rapidly linked to glycine to form GSH via the action of glutathione synthetase. Increased expression and enzymatic activity of enzyme GCL is closely associated with renal cell carcinoma (RCC) suggesting an important role for glutathione in the pathogenesis of RCC) [Li 2014]; malfunction (in patients with systemic lupus erythematosus (SLE), the levels of enzyme GCL activity and reduced glutathione (GSH) decrease, while thioredoxin (TRX) and oxidized glutathione (GSSG) levels increase when compared with those in the healthy controls. GSH concentrations and GCL activity levels negatively correlate with the SLE disease activity index and erythrocyte sedimentation rate. Patients with SLE and nephritis have lower levels of GSH and GCL activity and higher levels of TRX and GSSG compared with those in SLE patients without nephritis. Insufficient levels of GSH and GCL activity in PBMCs may contribute to the pathogenesis of SLE. A negative association of GSH levels with T-lymphocyte and CD4+ and CD8+ lymphocyte subset apoptosis, and intracellular activated caspase?3 may supports the role of GSH in the alteration of apoptosis of T lymphocytes in the SLE disease state. GSH is involved in the depletion of CD4+ T lymphocytes in patients with SLE) [Song 2014]; metabolism (glutamate cysteine ligase (GCL) catalyzes the first and rate-limiting step of glutathione, GSH, biosynthesis. The associations between GSH levels and GCL activity with demographic characteristics, clinical manifestations and laboratory parameters in peripheral blood mononuclear cells (PBMCs) are analyzed, overview) [Song 2014]; GCL is a heterodimeric enzyme, consisting of a catalytic subunit, (GCLc) and a modulatory subunit (GCLm) that are encoded by two distinct genes. GCLc constitutes all the enzymatic activity, but catalytic efficiency is increased substantially by covalent interaction with GCLm [Song 2014]; physiological function (the enzyme catalyzes the first rate-limiting step in the biosynthesis of glutathione. Glutathione (GSH) is the keystone of the cellular response toward oxidative stress. Elevated GSH content correlates with increased resistance to chemotherapy and radiotherapy of head and neck (HN) tumors. Nuclear localization of glutamate-cysteine ligase is associated with proliferation in head and neck squamous cell carcinoma. The localization of GSH synthesis contributes to the protection against oxidative stress within hotspots of cell proliferation. The expression of glutamate-cysteine ligase (GCL) accounts for the increased GSH availability observed in head and neck squamous cell carcinoma (SCC). No role of the NRF2 and NF?kappaB signaling pathways in GCLM activation) [Dequanter 2016]
Expression in Homo sapiens: down-regulated (indomethacin inhibits the gamma-glutamylcysteine synthetase promoter activity. Co-treatment by indomethacin and doxorubicin increases the cytotoxicitiy of doxorubicin by decreasing the intracellular contents of glutathione and its conjugates with decreasing expression of gamma-glutamylcysteine synthetase) [Asano 2009]; up-regulated (oncogen MYCN directly binds to an E-box containing GCL catalytic subunit promoter and over-expression of MYCN in MYCN-non-amplified cells stimulates GCL catalytic subunit expression and provides resistance to oxidative damage. Knock-down of MYCN in MYCN-amplified cells decreases GCL catalytic subunit expression and sensitizes them to oxidative damage) [de Tudela 2010]; up-regulated (presence of an ethanol-responsive element in the human GCL catalytic subunit promoter, it spannes bases 1432 to 832 in hepatocytes and HepG2 cells transfected with cytochrome P450 2E1. The region lacks an ARE but has a putative nuclear factor-kappaB element) [Kimura 2009]; down-regulated (actinomycin D and cycloheximide suppress enzyme expression) [Sikalidis 2014]; catalytic subunit GCLC protein levels do not increase, whereas regulatory subunit GCLM protein levels increase in the cells cultured in cysteine-deficient medium [Sikalidis 2014]; up-regulated (both the glutamate-cysteine ligase catalytic (GCLC) and modifier (GCLM) subunit mRNA levels are upregulated in response to a lack of cysteine or other essential amino acids, independent of GSH levels) [Sikalidis 2014]; down-regulated (specific downregulation of the GCL levels by hammerhead ribozyme) [Li 2014]
Localisation in Homo sapiens: cytosol (exclusively) [Griffith 1999]; cytosol [Franklin 2008]; membrane [Franklin 2008]; mitochondrion [Franklin 2008]; while GCLC and GCLM are generally considered to be cytosolic proteins there is evidence that they may exhibit altered subcellular localization in certain circumstances [Franklin 2008]; cytoplasm (GCLM expression) [Dequanter 2016]; the expression of subunit GCLM is co-localized with the expression of the proliferation marker Ki?67 [Dequanter 2016]; nucleus (GCLM expression) [Dequanter 2016]
Source tissue in Homo sapiens: astrocytoma cell line (malignant) [Sriram 1993]; astrocytoma cell (malignant cell line) [Griffith 1999]; brain [Griffith 1999, Langston 2008]; colon [Griffith 1999]; erythrocyte [Griffith 1999, Wild 2000]; heart [Griffith 1999]; kidney [Griffith 1999, Kumar 2010, Li 2014]; liver [Griffith 1999]; lung [Griffith 1999, Siedlinski 2008, Chappell 2008]; expression patterns of both subunits in the tissues, overview, 2 transcript different in size for both the heavy and light subunit occur in the tissues, some tumors overexpress only the heavy subunit rather than the holoenzyme [Griffith 1999]; expression patterns of both subunits in the tissues, overview, 2 transcripts different in size for both the heavy and light subunit occur in the tissues, some tumors overexpress only the heavy subunit rather than the holoenzyme [Griffith 1999]; ovary [Griffith 1999]; pancreas [Griffith 1999]; peripheral blood [Griffith 1999]; placenta [Griffith 1999]; prostate [Griffith 1999]; skeletal muscle [Griffith 1999]; small intestine [Griffith 1999]; spleen [Griffith 1999]; testis [Griffith 1999]; thymus [Griffith 1999]; Hep-G2 cell (hepatocarcinoma cell line) [Wild 1999]; fibroblast (dermal) [Hamilton 2003]; cell culture [Myhrstad 2002, Dickinson 2002]; HBE-1 cell (immortalized bronchial epithelial cells from a healthy individual) [Dickinson 2002]; genotyping of 60 tumor cell lines from diverse source tissues for the GLCLC trinuleotide repeat [Walsh 2001]; lung (both subunits of gamma-GCS are most prominently expressed in bronchiolar epithelium and are expressed generally weakly in alveolar macrophages. In interstitial lung diseases, gamma-GCS is expressed especially in the alveolar and metaplastic alveolar epithelium but is low in the fibrotic areas. The regulation of gamma-GCS is complex, being differentially modulated by various cytokines and durations of exposure, and in various cell types in human lung. Potential mechanism for the low gamma-GCS levels in fibrotic lung diseases may include down-regulation of catalytically active subunit of gamma-GCS) [Tiitto 2004]; fibroblast [Chik 2005]; SH-SY5Y cell (upregulation of gamma-glutamate-cysteine ligase is part of the long-term adaptation process to iron accumulation in neuronal SH-SY5Y cells) [Aguirre 2007]; breast cancer cell (treatment of human breast cancer cells with 2-deoxy-D-glucose causes metabolic oxidative stress that is accompanied by increases in steady-state levels of glutamate cysteine ligase mRNA, glutamate cysteine ligase activity and glutathione content) [Andringa 2006]
Source tissue in Homo sapiens: Caco-2 cell (oligophosphopeptides derived from egg yolk phosvitin up-regulate gamma-glutamylcysteine synthetase and antioxidant enzymes against oxidative stress in Caco-2 cells) [Katayama 2007]; A2780/100 cell (A2780/100 ovarian carcinoma cell exhibits resistance to DNA crosslinking agents, chlorambucil, cisplatin, melphalan, and ionizing radiation compared to the parental cell line, A2780. Drug-resistant cells have the inherent ability to maintain increased gamma-GCS activity) [Das 2006]; melanoma cell (gamma-glutamylcysteine synthetase mediates the c-Myc-dependent response to antineoplastic agents in melanoma cells) [Benassi 2007]; HBE-1 cell [Rinna 2008, Zhang 2008]; bronchus (bronchial epithelial cells) [Zhang 2008]; epithelium (bronchial epithelial cells) [Zhang 2008]; endothelial cell (from brain) [Langston 2008]; Hep-G2 cell [Liu 2008, Park 2010a, Lin 2018]; A-549 cell [Jackson 2010, Backos 2011]; lymphocyte [Krejsa 2010]; IMR-32 cell (oncogene MYCN-amplified cells) [de Tudela 2010]; SH-SY5Y cell (oncogene MYCN-non-amplified cells) [de Tudela 2010]; SK-N-BE(2) cell (oncogene MYCN-amplified cells) [de Tudela 2010]; SK-N-SH cell (oncogene MYCN-non-amplified cells) [de Tudela 2010]; Hep-G2/C3A cell [Sikalidis 2014]; renal cancer cell (the protein expression levels of the GCL subunits (catalytic subunit, GCLc, and modulatory subunit, GCLm) and GCL activity are both significantly increased in renal cancer tissue) [Li 2014]; peripheral blood mononuclear cell [Song 2014]; head and neck squamous carcinoma cell (subunit GCLM, but not subunit GCLC, expression is significantly increased in tumor samples, compared with normal mucosa, both at the mRNA and protein level) [Dequanter 2016]; larynx [Dequanter 2016]; mouth [Dequanter 2016]; oropharynx [Dequanter 2016]; tongue [Dequanter 2016]; HEP-3B cell [Lin 2018]; hepatoma cell [Lin 2018]; J5 hepatoma cell [Lin 2018]; Mahlavu cell [Lin 2018]; SK-HEP-1 cell [Lin 2018]
Post-translational modification in Homo sapiens: lipoprotein (myristoylation is responsible for regulation of GCL subunit subcellular localization to membranes and mitochondria, overview) [Franklin 2008]; post-translational modifications of GCLC, e.g. phosphorylation, myristoylation, caspase-mediated cleavage, have modest effects on GCL activity [Franklin 2008]; phosphoprotein (phosphorylation plays an important role in regulating GCL activity in vivo, phosphorylation of GCLC occurs on serine and threonine residues in vitro and the phosphorylation sites are likely identical for all three kinases protein kinase C, PKC, cAMP-dependent protein kinase, PKA, or Ca2+-calmodulin-dependent protein kinase II, CMKII) [Franklin 2008]; proteolytic modification (caspase-mediated cleavage of GCLC, overview) [Franklin 2008]
Variants in Homo sapiens: mutational analysis of the 5'-flanking sequence of the heavy subunit, site-directed mutagenesis [Griffith 1999]; C248G (site-directed mutagenesis in the catalytic subunit, reduced activity of the catalytic subunit, activity of the holoenzyme is similar to the wild-type enzyme) [Tu 1998b]; C249G (site-directed mutagenesis in the catalytic subunit, reduced activity of the catalytic subunit, reduced activity of the holoenzyme compared to the wild-type enzyme) [Tu 1998b]; C295G (site-directed mutagenesis in the catalytic subunit, reduced activity of the catalytic subunit, activity of the holoenzyme is similar to the wild-type enzyme) [Tu 1998b]; C491G (site-directed mutagenesis in the catalytic subunit, reduced activity of the catalytic subunit, activity of the holoenzyme is similar to the wild-type enzyme) [Tu 1998b]; C501G (site-directed mutagenesis in the catalytic subunit, reduced activity of the catalytic subunit, activity of the holoenzyme is similar to the wild-type enzyme) [Tu 1998b]; C52G (site-directed mutagenesis in the catalytic subunit, reduced activity of the catalytic subunit, activity of the holoenzyme is similar to the wild-type enzyme) [Tu 1998b]; C553G (site-directed mutagenesis in the catalytic subunit, slightly reduced activity of the catalytic subunit, about 3.5fold reduced activity of the holoenzyme compared to the wild-type enzyme) [Tu 1998b]; C605G (site-directed mutagenesis in the catalytic subunit, reduced activity of the catalytic subunit, activity of the holoenzyme is similar to the wild-type enzyme) [Tu 1998b]; R127C (naturally occuring mutation in patients with hemolytic anemia resulting from low erythrocyte enzyme levels, fibroblast cells from these patients bearing the mutation show 95% reduced enzyme activity and lowered Km for glutamate and aminobutyrate, as well as an increased Ki for GSH) [Hamilton 2003]; GCLC polymorphisms are associated with lower lung function levels causing lung disease, especially in association with oxidative stress due to smoking [Siedlinski 2008]; a GAG-repeat polymorphism in the 5'-UTR of the gene coding for the catalytic subunit, GCLC, is associated with altered GSH levels in vitro and in vivo [Nichenametla 2008]; GCLC and GCLM polymorphisms increase disease susceptibility in humans, overview [Franklin 2008]; the presence of at least one T allele in the -129 C/T polymorphism of the GCL catalytic subunit gene is independently associated with non-alcoholic steatohepatitis [Oliveira 2010]
Variants in Homo sapiens: H370L (clinically relevant mutation in catalytic subunit GCLC. Significantly lower levels of glutathione relative to that of the wild type. Compromised enzymatic activity can largely be rescued by the addition of GCLM) [Willis 2011]; P158L (clinically relevant mutation in catalytic subunit GCLC. Significantly lower levels of glutathione relative to that of the wild type, kinetic constants comparable to those of wild-type GCLC) [Willis 2011]; P414L (clinically relevant mutation in catalytic subunit GCLC. Significantly lower levels of glutathione relative to that of the wild type, most compromised mutant among those studied. Compromised enzymatic activity can largely be rescued by the addition of GCLM) [Willis 2011]; R127C (clinically relevant mutation in catalytic subunit GCLC. Significantly lower levels of glutathione relative to that of the wild type. Compromised enzymatic activity can largely be rescued by the addition of GCLM) [Willis 2011]; P462S (non-synonymous polymorphism in the gene encoding the catalytic subunit of glutamate-cysteine ligase. The polymorphism is present only in individuals of African descent and encodes an enzyme with significantly decreased in vitro activity when expressed by either a bacterial or mammalian cell expression system. Overexpression of the P462 wild-type GCLC enzyme results in higher intracellular glutathione concentrations than overexpression of the P462S isoform. Apoptotically stimulated mammalian cells overexpressing the P462S enzyme have increased caspase activation and increased DNA laddering compared to cells overexpressing the wild-type enzyme. The P462S polymorphism is in Hardy-Weinberg disequilibrium, with no individuals homozygous for the P462S polymorphism identified) [Le 2010]
Subunits in Homo sapiens: x * 72000 + x * 32000, denaturing SDS-PAGE [Sriram 1993]; dimer (1 * 72800, heavy catalytic subunit, + 1 * 30700, light regulatory subunit, SDS-PAGE) [Griffith 1999]; quarternary structure, the heavy subunit monomer may be essentially nonfunctional under physiological conditions [Griffith 1999]; reaction can be performed by the catalytic subunit alone, but presence of the regulatory subunit in the holoenzyme increases the activity and the specificity with L-2-aminobutyrate as substrate [Tu 1998a]; dimer (2 * 75000, recombinant wild-type and mutant enzymes, SDS-PAGE) [Tu 1998b]; reaction can be performed by the catalytic subunit alone, but presence of the regulatory subunit in the holoenzyme increases the activity [Tu 1998b]; the holoenzyme consists of a heavy catalytic and a light modifier subunit, i.e. gamma-GCSH and gamma-GCSL, protein modeling [Hamilton 2003]; dimer (heavy and light subunit) [Myhrstad 2002]; enzyme consists of a catalytic GCLC and a modulatory GCLM subunit [Dickinson 2002]; dimer (1 * 73000, about, catalytic subunit, + 1 * 31000, about, regulatory subunit, SDS-PAGE) [Wild 2000]; the holoenzyme consists of a heavy catalytic and a light regulatory subunit, i.e. gamma-GCSh and gamma-GCSl [Wild 2000]; enzyme consists of 2 subunits, the heavy catalytic one and the light regulatory one [Misra 1998]; dimer (heterodimer of a catalytic subunit and a regulatory subunit, encoded by 2 genes) [Walsh 2001]; dimer [Rinna 2008]; dimer (heterodimer consisting of subunits GCLC and GCLM) [Siedlinski 2008]; dimer (the enzyme consists of a catalytic subunit GCLC and a modifier subunit GCLM) [Kishi 2008]; dimer (1 * 73000, about, GCLC, + 1 * 31000, about, GCLM) [Franklin 2008]; GCL is a heterodimeric protein composed of catalytic GCLC and modifier GCLM subunits that are expressed from different genes, the catalytic subunit GCLC contains the active site responsible for the ATP-dependent bond formation between the amino group of cysteine and the gamma-carboxyl group of glutamate, the modifier subunit GCLM through direct interaction with GCLC acts to increase the catalytic efficiency of GCLC. GCL subunit protein structures, overview. GCLM is quite sensitive to aggregation in vitro in the absence of GCLC [Franklin 2008]; upon oxidative stress, activation of GCL occurrs within min of treatment and without any change in GCL protein levels, and coincides with an increase in the proportion of GCL catalytic subunit in the holoenzyme form. Likewise, GCL modifier subunit shifts from the monomeric form to holoenzyme and higher molecular weight species. Neither GCL activation, nor the formation of holoenzyme, requires a covalent intermolecular disulfide bridge between GCL catalytic subunit and GCL modifier subunit [Krejsa 2010]
Subunits in Homo sapiens: the enzyme consists of a catalytic (GCLC) and a modifier (GCLM) subunit [Sikalidis 2014]; heterodimer (enzyme GCL is a heterodimeric enzyme consisting of a catalytic subunit (GCLc) and a modulatory subunit (GCLm), which are encoded by two genes. The catalytic subunit GCLc performs all the enzymatic activity and its catalytic efficiency is increased by the covalent interaction with the regulatory subunit GCLm) [Li 2014]; heterodimer (GCL is a heterodimeric enzyme, consisting of a catalytic subunit, (GCLc) and a modulatory subunit (GCLm) that are encoded by two distinct genes. GCLc constitutes all the enzymatic activity, but catalytic efficiency is increased substantially by covalent interaction with GCLm) [Song 2014]

References:
[Sriram 1993] Sriram, R.; Ali-Osman, F. Purification and biochemical characterization of gamma-glutamylcysteine synthetase from a human malignant astrocytoma cell line (1993), Biochem. Mol. Biol. Int., 30, 1053-1060.
[Griffith 1999] Griffith, O.W.; Mulcahy, R.T. The enzymes of glutathione synthesis: gamma-glutamylcysteine synthetase (1999), Adv. Enzymol. Relat. Areas Mol. Biol., 73, 209-267.
[Tu 1998a] Tu, Z.; Anders, M.W. Expression and characterization of human glutamate-cysteine ligase (1998), Arch. Biochem. Biophys., 354, 247-254.
[Tu 1998b] Tu, Z.; Anders, M.W. Identification of an important cysteine residue in human glutamate-cysteine ligase catalytic subunit by site-directed mutagenesis (1998), Biochem. J., 336, 675-680.
[Wild 1999] Wild, A.C.; Mulcahy, R.T. Pyrrolidine dithiocarbamate up-regulates the expression of the genes encoding the catalytic and regulatory subunits of gamma-glutamylcysteine synthetase and increases intracellular glutathione levels (1999), Biochem. J., 338, 659-665.
[Hamilton 2003] Hamilton, D.; Wu, J.H.; Alaoui-Jamali, M.; Batist, G. A novel missense mutation in the gamma-glutamylcysteine synthetase catalytic subunit gene causes both decreased enzymatic activity and glutathione production (2003), Blood, 102, 725-730.
[Myhrstad 2002] Myhrstad, M.C.; Carlsen, H.; Nordstrom, O.; Blomhoff, R.; Moskaug, J.O. Flavonoids increase the intracellular glutathione level by transactivation of the gamma-glutamylcysteine synthetase catalytical subunit promoter (2002), Free Radic. Biol. Med., 32, 386-393.
[Dickinson 2002] Dickinson, D.A.; Iles, K.E.; Watanabe, N.; Iwamoto, T.; Zhang, H.; Krzywanski, D.M.; Forman, H.J. 4-Hydroxynonenal induces glutamate cysteine ligase through JNK in HBE1 cells (2002), Free Radic. Biol. Med., 33, 974-987.
[Wild 2000] Wild, A.C.; Mulcahy, R.T. Regulation of gamma-glutamylcysteine synthetase subunit gene expression: insights into transcriptional control of antioxidant defenses (2000), Free Radic. Res., 32, 281-301.
[Misra 1998] Misra, I.; Griffith, O.W. Expression and purification human g-glutamylcysteine synthetase (1998), Protein Expr. Purif., 13, 268-276.
[Walsh 2001] Walsh, A.C.; Feulner, J.A.; Reilly, A. Evidence for functionally significant polymorphism of human glutamate cysteine ligase catalytic subunit: association with glutathione levels and drug resistance in the National Cancer Institute tumor cell line panel (2001), Toxicol. Sci., 61, 218-223.
[Tiitto 2004] Tiitto, L.H.; Peltoniemi, M.J.; Kaarteenaho-Wiik, R.L.; Soini, Y.M.; Paakko, P.K.; Sormunen, R.T.; Kinnula, V.L. Cell-specific regulation of gamma-glutamylcysteine synthetase in human interstitial lung diseases (2004), Hum. Pathol., 35, 832-839.
[Chik 2005] Chik, K.; Flourie, F.; Arab, K.; Steghens, J.P. Kinetic measurement by LC/MS of gamma-glutamylcysteine ligase activity (2005), J. Chromatogr. B, 827, 32-38.
[Aguirre 2007] Aguirre, P.; Valdes, P.; Aracena-Parks, P.; Tapia, V.; Nunez, M.T. Upregulation of gamma-glutamate-cysteine ligase as part of the long-term adaptation process to iron accumulation in neuronal SH-SY5Y cells (2007), Am. J. Physiol., 292, C2197-C2203.
[Andringa 2006] Andringa, K.K.; Coleman, M.C.; Aykin-Burns, N.; Hitchler, M.J.; Walsh, S.A.; Domann, F.E.; Spitz, D.R. Inhibition of glutamate cysteine ligase activity sensitizes human breast cancer cells to the toxicity of 2-deoxy-D-glucose (2006), Cancer Res., 66, 1605-1610.
[Katayama 2007] Katayama, S.; Ishikawa, S.; Fan, M.Z.; Mine, Y. Oligophosphopeptides derived from egg yolk phosvitin up-regulate gamma-glutamylcysteine synthetase and antioxidant enzymes against oxidative stress in Caco-2 cells (2007), J. Agric. Food Chem., 55, 2829-2835.
[Das 2006] Das, G.C.; Bacsi, A.; Shrivastav, M.; Hazra, T.K.; Boldogh, I. Enhanced gamma-glutamylcysteine synthetase activity decreases drug-induced oxidative stress levels and cytotoxicity (2006), Mol. Carcinog., 45, 635-647.
[Benassi 2007] Benassi, B.; Zupi, G.; Biroccio, A. gamma-Glutamylcysteine synthetase mediates the c-Myc-dependent response to antineoplastic agents in melanoma cells (2007), Mol. Pharmacol., 72, 1015-1023.
[Rinna 2008] Rinna, A.; Forman, H.J. SHP-1 inhibition by 4-hydroxynonenal activates Jun N-terminal kinase and glutamate cysteine ligase (2008), Am. J. Respir. Cell Mol. Biol., 39, 97-104.
[Siedlinski 2008] Siedlinski, M.; Postma, D.S.; van Diemen, C.C.; Blokstra, A.; Smit, H.A.; Boezen, H.M. Lung function loss, smoking, vitamin C intake, and polymorphisms of the glutamate-cysteine ligase genes (2008), Am. J. Respir. Crit. Care Med., 178, 13-19.
[Kishi 2008] Kishi, T.; Ikeda, M.; Kitajima, T.; Yamanouchi, Y.; Kinoshita, Y.; Kawashima, K.; Inada, T.; Harano, M.; Komiyama, T.; Hori, T.; Yamada, M.; Iyo, M.; Sora, I.; Sekine, Y.; Ozaki, N.; Ujike, H.; Iwata, N. Glutamate cysteine ligase modifier (GCLM) subunit gene is not associated with methamphetamine-use disorder or schizophrenia in the Japanese population (2008), Ann. N. Y. Acad. Sci., 1139, 63-69.
[Zhang 2008] Zhang, H.; Shih, A.; Rinna, A.; Forman, H.J. Resveratrol and 4-hydroxynonenal act in concert to increase glutamate cysteine ligase expression and glutathione in human bronchial epithelial cells (2008), Arch. Biochem. Biophys., 481, 110-115.
[Chappell 2008] Chappell, S.; Daly, L.; Morgan, K.; Guetta-Baranes, T.; Roca, J.; Rabinovich, R.; Lotya, J.; Millar, A.B.; Donnelly, S.C.; Keatings, V.; MacNee, W.; Stolk, J.; Hiemstra, P.S.; Miniati, M.; Monti, S.; OConnor, C.M.; Kalsheker, N. Genetic variants of microsomal epoxide hydrolase and glutamate-cysteine ligase in COPD (2008), Eur. Respir. J., 32, 931-937.
[Langston 2008] Langston, W.; Circu, M.L.; Aw, T.Y. Insulin stimulation of gamma-glutamylcysteine ligase catalytic subunit expression increases endothelial GSH during oxidative stress: Influence of low glucose (2008), Free Radic. Biol. Med., 45, 1591-1599.
[Nichenametla 2008] Nichenametla, S.N.; Ellison, I.; Calcagnotto, A.; Lazarus, P.; Muscat, J.E.; Richie, J.P. Functional significance of the GAG trinucleotide-repeat polymorphism in the gene for the catalytic subunit of gamma-glutamylcysteine ligase (2008), Free Radic. Biol. Med., 45, 645-650.
[Franklin 2008] Franklin, C.C.; Backos, D.S.; Mohar, I.; White, C.C.; Forman, H.J.; Kavanagh, T.J. Structure, function, and post-translational regulation of the catalytic and modifier subunits of glutamate cysteine ligase (2008), Mol. Aspects Med., 30, 86-98.
[Liu 2008] Liu, X.P.; Goldring, C.E.; Wang, H.Y.; Copple, I.M.; Kitteringham, N.R.; Park, B.K.; Wei, W. Extract of Ginkgo biloba induces glutamate cysteine ligase catalytic subunit (GCLC) (2008), Phytother. Res., 22, 367-371.
[Asano 2009] Asano, T.; Tsutsuda-Asano, A.; Fukunaga, Y. Indomethacin overcomes doxorubicin resistance by decreasing intracellular content of glutathione and its conjugates with decreasing expression of gamma-glutamylcysteine synthetase via promoter activity in doxorubicin-resistant leukemia cells (2009), Cancer Chemother. Pharmacol., 64, 715-721.
[Jackson 2010] Jackson, R.M.; Gupta, C. Hypoxia and kinase activity regulate lung epithelial cell glutathione (2010), Exp. Lung Res., 36, 45-56.
[Park 2010a] Park, H.; Nam, M.; Lee, H.; Jun, W.; Hendrich, S.; Lee, K. Isolation of caffeic acid from Perilla frutescens and its role in enhancing ?-glutamylcysteine synthetase activity and glutathione level (2010), Food Chem., 119, 724-730.
[Krejsa 2010] Krejsa, C.M.; Franklin, C.C.; White, C.C.; Ledbetter, J.A.; Schieven, G.L.; Kavanagh, T.J. Rapid activation of glutamate cysteine ligase following oxidative stress (2010), J. Biol. Chem., 285, 16116-16124.
[Kumar 2010] Kumar, A.; Bachhawat, A.K. A futile cycle, formed between two ATP-dependant gamma-glutamyl cycle enzymes, gamma-glutamyl cysteine synthetase and 5-oxoprolinase: the cause of cellular ATP depletion in nephrotic cystinosis? (2010), J. Biosci., 35, 21-25.
[Oliveira 2010] Oliveira, C.P.; Stefano, J.T.; Cavaleiro, A.M.; Zanella Fortes, M.A.; Vieira, S.M.; Rodrigues Lima, V.M.; Santos, T.E.; Santos, V.N.; de Azevedo Salgado, A.L.; Parise, E.R.; Ferreira Alves, V.A.; Carrilho, F.J.; Correa-Giannella, M.L. Association of polymorphisms of glutamate-cystein ligase and microsomal triglyceride transfer protein genes in non-alcoholic fatty liver disease (2010), J. Gastroenterol. Hepatol., 25, 357-361.
[de Tudela 2010] de Tudela, M.V.; Delgado-Esteban, M.; Cuende, J.; Bolanos, J.P.; Almeida, A. Human neuroblastoma cells with MYCN amplification are selectively resistant to oxidative stress by transcriptionally up-regulating glutamate cysteine ligase (2010), J. Neurochem., 113, 819-825.
[Cortes-Wanstreet 2009] Cortes-Wanstreet, M.M.; Giedzinski, E.; Limoli, C.L.; Luderer, U. Overexpression of glutamate-cysteine ligase protects human COV434 granulosa tumour cells against oxidative and gamma-radiation-induced cell death (2009), Mutagenesis, 24, 211-224.
[Kimura 2009] Kimura, T.; Kawasaki, Y.; Okumura, F.; Sone, T.; Natsuki, R.; Isobe, M. Ethanol-induced expression of glutamate-cysteine ligase catalytic subunit gene is mediated by NF-kappaB (2009), Toxicol. Lett., 185, 110-115.
[Willis 2011] Willis, M.N.; Liu, Y.; Biterova, E.I.; Simpson, M.A.; Kim, H.; Lee, J.; Barycki, J.J. Enzymatic defects underlying hereditary glutamate cysteine ligase deficiency are mitigated by association of the catalytic and regulatory subunits (2011), Biochemistry, 50, 6508-6517.
[Backos 2011] Backos, D.S.; Fritz, K.S.; Roede, J.R.; Petersen, D.R.; Franklin, C.C. Posttranslational modification and regulation of glutamate-cysteine ligase by the alpha,beta-unsaturated aldehyde 4-hydroxy-2-nonenal (2011), Free Radic. Biol. Med., 50, 14-26.
[Le 2010] Le, T.M.; Willis, A.S.; Barr, F.E.; Cunningham, G.R.; Canter, J.A.; Owens, S.E.; Apple, R.K.; Ayodo, G.; Reich, D.; Summar, M.L. An ethnic-specific polymorphism in the catalytic subunit of glutamate-cysteine ligase impairs the production of glutathione intermediates in vitro (2010), Mol. Genet. Metab., 101, 55-61.
[Sikalidis 2014] Sikalidis, A.K.; Mazor, K.M.; Lee, J.I.; Roman, H.B.; Hirschberger, L.L.; Stipanuk, M.H. Upregulation of capacity for glutathione synthesis in response to amino acid deprivation: regulation of glutamate-cysteine ligase subunits (2014), Amino Acids, 46, 1285-1296.
[Li 2014] Li, M.; Zhang, Z.; Yuan, J.; Zhang, Y.; Jin, X. Altered glutamate cysteine ligase expression and activity in renal cell carcinoma (2014), Biomed. Rep., 2, 831-834 .
[Song 2014] Song, W.; Yuan, J.; Zhang, Z.; Li, L.; Hu, L. Altered glutamate cysteine ligase activity in peripheral blood mononuclear cells from patients with systemic lupus erythematosus (2014), Exp. Ther. Med., 8, 195-200 .
[Dequanter 2016] Dequanter, D.; van de Velde, M.; Bar, I.; Nuyens, V.; Rousseau, A.; Nagy, N.; Vanhamme, L.; Vanhaeverbeek, M.; Brohee, D.; Delree, P.; Boudjeltia, K.; Lothaire, P.; Uzureau, P. Nuclear localization of glutamate-cysteine ligase is associated with proliferation in head and neck squamous cell carcinoma (2016), Oncol. Lett., 11, 3660-3668 .
[Lin 2018] Lin, L.C.; Chen, C.F.; Ho, C.T.; Liu, J.J.; Liu, T.Z.; Chern, C.L. gamma-Glutamylcysteine synthetase (gamma-GCS) as a target for overcoming chemo- and radio-resistance of human hepatocellular carcinoma cells (2018), Life Sci., 198, 25-31.